miRNAs Can Affect Intestinal Epithelial Barrier in Inflammatory Bowel Disease
miRNAs Can Affect Intestinal Epithelial Barrier in Inflammatory Bowel Disease. Xiangjun Xiao, et al. Front Immunol. 2022;13:868229. PMC9043318, F2

miRNAs control NF-κB signaling pathway in IBD. miR-15, miR-16, and miR-206 downregulate A2aAR or A3AR expression, further inhibiting NF-κB and the level of IL-8 and IFN-γ in UC. miR-323b-5p and miR-146a target and inhibit the TLR4/MyD88/NF-κB signaling pathway. miR-375 competitively inhibits TLR4 expression, further alleviating the generation of pro-inflammatory cytokines (TNF-α, IL-1β, IL-6, and IL-8) and the deterioration of intestinal mucus (i.e., ZO-1 and occluding downregulation). miR-125b and miR-223 inhibit TLR4/MyD88/NF-κB signaling pathway through respectively downregulating TRAF6 and IKKα in IBD.

Candidate Homo sapiens genes, from OCR of the figure and alias matching: IL1B, MYD88, TLR4
Candidate Mus musculus genes, from OCR of the figure and alias matching: Mir206, Myd88, Tlr4
